EC 1.1.3.10: pyranose oxidase (BRENDA) (part 2 of 10)
Reaction: D-glucose + O2 = 2-dehydro-D-glucose + H2O2

Substrates and products (continued):
- D-glucose + 2,6-dichlorophenolindophenol -> 2-dehydro-D-glucose + reduced 2,6-dichlorophenolindophenol; Trametes ochracea [Brugger 2014, Abrera 2020]
- D-glucose + 2,6-dichlorophenolindophenol <=> 2-dehydro-D-glucose + reduced 2,6-dichlorophenolindophenol; Trametes ochracea [Leitner 2001]
- D-glucose + 2,6-dimethyl-1,4-benzoquinone -> ?; Aspergillus nidulans [Pisanelli 2012]
- D-glucose + 2-chloro-1,4-benzoquinone -> ?; Aspergillus nidulans [Pisanelli 2012]
- D-glucose + 2-methoxy-1,4-benzoquinone -> ?; Aspergillus nidulans [Pisanelli 2012]
- D-glucose + 2-methyl-1,4-benzoquinone -> ?; Aspergillus nidulans [Pisanelli 2012]
- D-glucose + 2-methyl-1,4-benzoquinone <=> 2-dehydro-D-glucose + 2-methylhydroquinone; Phanerodontia chrysosporium [Pisanelli 2009]
- D-glucose + 3-methyl-2-benzothiazolinone hydrazone -> 2-dehydro-D-glucose + ?; Phanerodontia chrysosporium, Phanerodontia chrysosporium K-3 [Volc 1996, Olsson 1991]
- D-glucose + ferricenium hexafluorophosphate -> ?; Aspergillus nidulans, Aspergillus oryzae [Pisanelli 2012]
- D-glucose + ferricenium hexafluorophosphate <=> 2-dehydro-D-glucose + ferrocenium hexafluorophosphate; Trametes ochracea [Spadiut 2009c]
- D-glucose + ferricenium ion -> 2-dehydro-D-glucose + ferrocenium ion; Trametes ochracea [Brugger 2014, Abrera 2020]
- D-glucose + ferricenium ion <=> 2-dehydro-D-glucose + ferrocenium ion; Trametes ochracea [Spadiut 2009b]
- D-glucose + ferricyanide <=> 2-dehydro-D-glucose + ferrocyanide; Phanerodontia chrysosporium [Pisanelli 2009]
- D-glucose + ferrocenium hexafluorophosphate -> 2-dehydro-D-glucose + ferrocene; Trametes ochracea [Spadiut 2010a]
- D-glucose + ferrocenium ion -> 2-dehydro-D-glucose + ?; Lyophyllum shimeji [Salaheddin 2010]
- D-glucose + methyl-1,4-benzoquinone <=> 2-dehydro-D-glucose + methylhydroquinone; Trametes ochracea [Leitner 2001]
- D-glucose + O2 -> 2-dehydro-D-glucose + H2O2; Phanerodontia chrysosporium, Phanerodontia chrysosporium BKM-F-1767, Phlebiopsis gigantea, Trametes ochracea, Peniophora sp., Trametes ochracea MB 49, Gloeophyllum trabeum, Trametes versicolor, Lyophyllum shimeji, Trametes sp. [de Koker 2004, Bastian 2005, Hallberg 2004, Bannwarth 2006, Rungsrisuriyachai 2009, Van Hecke 2009, Spadiut 2009a, Salaheddin 2009, Dietrich 2009, Spadiut 2009b, Spadiut 2009c, Pisanelli 2009, Pazarlioglu 2009, Sucharitakul 2010, Pitsawong 2010, Salaheddin 2010, Li 2018]
- D-glucose + O2 -> 2-dehydro-D-glucose + H2O2 (100% activity); Irpex lacteus, Irpex lacteus dft-1 [Ai 2014]
- D-glucose + O2 -> 2-dehydro-D-glucose + H2O2 (D-glucose is the best substrate); Pseudarthrobacter siccitolerans, Pseudarthrobacter siccitolerans 4J27 [Mendesa 2016]
- D-glucose + O2 -> 2-dehydro-D-glucose + H2O2 (His-tagged recombinant wild type enzyme strongly prefers D-glucose to D-galactose as its substrate); Trametes ochracea [Spadiut 2010b]
- D-glucose + O2 -> 2-dehydro-D-glucose + H2O2 (immobilized and soluble pyranose 2-oxidase analyzed); Trametes ochracea [Sukyai 2008]
- D-glucose + O2 -> 2-dehydro-D-glucose + H2O2 (recombinant pyranose 2-oxidase analyzed); Trametes ochracea, Trametes pubescens [Maresova 2007]
- D-glucose + O2 -> 2-dehydro-D-glucose + H2O2 (selectivity of pyranose 2-oxidase-based biosensor system for different sugar substrates analyzed); Trametes ochracea [Tasca 2007]
- D-glucose + O2 -> 2-dehydro-D-glucose + H2O2 (the wild type enzyme displays a clear preference for D-glucose over D-galactose); Trametes ochracea [Spadiut 2010a]
- D-glucose + O2 -> D-arabino-hexos-2-ulose + H2O2 (product: the product is a specific tautomeric form of D-arabino-hexos-2-ulose (form IV, 20%) being in equilibrium with three other forms of D-arabinohexos-2-ulose in solution); Polyporus obtusus, Polyporus obtusus AU124PD [Koths 1992]
- D-glucose + O2 -> D-glucosone + H2O2; Basidiomycota, Mucidula mucida, Trametes hirsuta, Lenzites styracinus, Gloeophyllum sepiarium, Polyporus obtusus, Aspergillus parasiticus, Aspergillus sp., Pleurotus ostreatus, Mazzaella flaccida, Corticium caeruleum, Todus multicolor, Phanerochaete gigantea, Saxidomus giganteus, Tricholoma matsutake, Trametes versicolor [Izumi 1990b, Taguchi 1985, Machida 1984, Shaked Z.; Wolfe 1988, Giffhorn 2000, Takakura 2003, Karmali 2010]
- D-glucose + O2 -> D-glucosone + H2O2 (100% relative activity); Phlebiopsis gigantea, Trametes ochracea [Schaefer 1996, Leitner 2001]
- D-glucose + O2 -> D-glucosone + H2O2 (D-glucose is the preferred substrate); Basidiomycota, Trametes versicolor, Polyporus obtusus, Phlebiopsis gigantea, Phanerodontia chrysosporium, Trametes ochracea [Izumi 1990a, Machida 1984, Ruelius 1968, Danneel 1993, Artolozaga 1997, Giffhorn 2000, Schaefer 1996, Leitner 2001]
- D-glucose + O2 -> D-glucosone + H2O2 (D-glucose is the preferred substrate; product: D-glucosone is identical with D-arabino-2-hexosulose); Trametes versicolor, Phanerodontia chrysosporium, Polyporus obtusus [Volc 1988, Eriksson 1986, Janssen 1968]
- D-glucose + O2 -> D-glucosone + H2O2 (activation energy for the conversion of D-glucose is 34.6 kJ/mol); Phlebiopsis gigantea [Danneel 1993]
- D-glucose + O2 -> D-glucosone + H2O2 (alpha-D-glucose has a 104% relative activity compared to D-glucose, beta-D-glucose has a 80% relative activity compared to D-glucose); Phanerodontia chrysosporium [Artolozaga 1997]
- D-glucose + O2 -> D-glucosone + H2O2 (both alpha- and beta-anomeric forms can serve almost equally as substrate); Trametes versicolor [Taguchi 1985]
- D-glucose + O2 -> D-glucosone + H2O2 (other electron acceptors: 2,6-dichlorophenolindophenol, cytochrome c); Trametes versicolor [Machida 1984]
- D-glucose + O2 -> D-glucosone + H2O2 (other electron acceptors: 2,6-dichlorophenolindophenol, cytochrome c; product: D-glucosone is identical with D-arabino-2-hexosulose); Polyporus obtusus [Janssen 1975]
- D-glucose + O2 -> D-glucosone + H2O2 (product: D-glucosone is identical with D-arabino-2-hexosulose); Trametes versicolor, Irpex lacteus, Trametes cinnabarinus, Auricularia polytricha, Polyporus obtusus, Gloeophyllum sepiarium [Izumi 1990b]
- D-glucose + O2 -> D-glucosone + H2O2 (the activation energy for D-glucose activation is 24.7 kJ/mol); Phlebiopsis gigantea [Schaefer 1996]
- D-glucose + O2 <=> 2-dehydro-D-glucose + H2O2; Trametes ochracea [Prongjit 2009]
- D-glucose + tetrabromo-1,4-benzoquinone <=> 2-dehydro-D-glucose + tetrabromohydroquinone; Trametes ochracea [Leitner 2001]
- D-glucose + tetrafluoro-1,4-benzoquinone -> ?; Aspergillus nidulans [Pisanelli 2012]
- D-maltoheptaose + O2 -> ? (selectivity of pyranose 2-oxidase-based biosensor system for different sugar substrates analyzed); Trametes ochracea [Tasca 2007]
- D-maltopentaose + O2 -> ? (selectivity of pyranose 2-oxidase-based biosensor system for different sugar substrates analyzed); Trametes ochracea [Tasca 2007]
- D-maltose + O2 -> ? (15.1% of the activity with D-glucose); Tricholoma matsutake [Takakura 2003]
- D-maltotriose + O2 -> ? (selectivity of pyranose 2-oxidase-based biosensor system for different sugar substrates analyzed); Trametes ochracea [Tasca 2007]
- D-mannoheptose + O2 -> ? (8.2% relative activity to D-glucose); Trametes ochracea [Leitner 2001]
- D-mannose + O2 -> 2-dehydro-D-mannose + H2O2 (18.4% activity compared to D-glucose); Irpex lacteus [Ai 2014]
- D-mannose + O2 -> 2-keto-D-mannose + H2O2 (0.9% relative activity to D-glucose); Trametes versicolor [Machida 1984]
- D-mannose + O2 -> ? (6.02% of the activity with D-glucose); Tricholoma matsutake [Takakura 2003]
- D-melibiose + O2 -> ?; Phlebiopsis gigantea, Trametes ochracea [Bannwarth 2006, Spadiut 2010a]
- D-ribose + 1,4-benzoquinone -> 2-dehydro-D-ribose + 1,4-hydroquinone; Pseudarthrobacter siccitolerans [Mendesa 2016]
- D-ribose + O2 -> 2-dehydro-D-ribose + H2O2; Pseudarthrobacter siccitolerans [Mendesa 2016]
- D-trehalose + O2 -> ? (selectivity of pyranose 2-oxidase-based biosensor system for different sugar substrates analyzed); Trametes ochracea [Tasca 2007]
- D-xylose + 1,4-benzoquinone -> 2-dehydro-D-xylose + 1,4-hydroquinone; Pseudarthrobacter siccitolerans [Mendesa 2016]
- D-xylose + 3-methyl-2-benzothiazolinone hydrazone -> 2-dehydro-D-xylose + ?; Phanerodontia chrysosporium, Phanerodontia chrysosporium K-3 [Olsson 1991]
- D-xylose + O2 -> 2-dehydro-D-xylose + H2O2; Aspergillus nidulans, Aspergillus oryzae, Trametes ochracea, Trametes ochracea MB49, Pseudarthrobacter siccitolerans [Pisanelli 2012, Decamps 2012, Mendesa 2016]
- D-xylose + O2 -> 2-dehydro-D-xylose + H2O2 (75.1% activity compared to D-glucose); Irpex lacteus [Ai 2014]
- D-xylose + O2 -> ?; Phlebiopsis gigantea, Peniophora sp. [Bastian 2005, Bannwarth 2006]
- D-xylose + O2 -> ? (13.4% of the activity with D-glucose); Tricholoma matsutake [Takakura 2003]
- D-xylose + O2 -> ? (35% of the activity with D-glucose); Phanerodontia chrysosporium, Phanerodontia chrysosporium BKM-F-1767 [de Koker 2004]
- D-xylose + O2 -> ? (selectivity of pyranose 2-oxidase-based biosensor system for different sugar substrates analyzed); Trametes ochracea [Tasca 2007]
- D-xylose + O2 -> D-threo-pentos-2-ulose + H2O2; Polyporus obtusus, Polyporus obtusus AU124PD [Koths 1992]
- D-xylose + O2 -> D-xylosone + H2O2; Trametes versicolor, Polyporus obtusus, Basidiomycota, Phanerodontia chrysosporium, Mucidula mucida, Phlebiopsis gigantea, Lyophyllum shimeji [Volc 1988, Machida 1984, Janssen 1975, Ruelius 1968, Giffhorn 2000, Pisanelli 2009, Salaheddin 2010]
- D-xylose + O2 -> D-xylosone + H2O2 (2.6% relative activity to D-glucose); Trametes versicolor [Machida 1984]
- D-xylose + O2 -> D-xylosone + H2O2 (30% relative activity to D-glucose); Phanerodontia chrysosporium [Artolozaga 1997]
- D-xylose + O2 -> D-xylosone + H2O2 (37% relative activity to D-glucose); Phanerodontia chrysosporium [Volc 1988, Eriksson 1986]
- D-xylose + O2 -> D-xylosone + H2O2 (38% relative activity to D-glucose); Polyporus obtusus [Janssen 1968]
- D-xylose + O2 -> D-xylosone + H2O2 (43.7% relative activity to D-glucose); Phlebiopsis gigantea [Schaefer 1996]
- D-xylose + O2 -> D-xylosone + H2O2 (50% relative activity to D-glucose); Phlebiopsis gigantea [Danneel 1993]
- D-xylose + O2 -> D-xylosone + H2O2 (56% relative activity to D-glucose); Trametes ochracea [Leitner 2001]
- D-xylose + O2 -> D-xylosone + H2O2 (activity about 10% that of D-glucose); Basidiomycota [Izumi 1990a]
- ferricenium hexafluorophosphate + O2 -> ? + H2O2; Phanerodontia chrysosporium [Pisanelli 2009]
- gentibiose + O2 -> 2-keto-D-gentibiose + H2O2; Phlebiopsis gigantea, Todus multicolor [Giffhorn 2000]
- gentibiose + O2 -> 2-keto-D-gentibiose + H2O2 (23% relative activity to D-glucose); Trametes ochracea [Leitner 2001]
- L-arabinose + 1,4-benzoquinone -> 2-dehydro-L-arabinose + 1,4-hydroquinone; Pseudarthrobacter siccitolerans [Mendesa 2016]
- L-arabinose + O2 -> 2-dehydro-L-arabinose + H2O2; Pseudarthrobacter siccitolerans [Mendesa 2016]
- L-arabinose + O2 -> ? (1.5% relative activity to D-glucose); Trametes ochracea [Leitner 2001]
- L-arabinose + O2 -> ? (selectivity of pyranose 2-oxidase-based biosensor system for different sugar substrates analyzed); Trametes ochracea [Tasca 2007]
- L-idose + O2 -> ?; Trametes ochracea [Leitner 2001]
- L-sorbose + 3-methyl-2-benzothiazolinone hydrazone -> ?; Phanerodontia chrysosporium, Phanerodontia chrysosporium K-3 [Olsson 1991]
- L-sorbose + O2 -> 5-dehydro-D-fructose + H2O2; Trametes versicolor, Polyporus obtusus, Basidiomycota, Phanerodontia chrysosporium, Lyophyllum shimeji, Aspergillus nidulans, Aspergillus oryzae [Volc 1988, Machida 1984, Janssen 1975, Ruelius 1968, Pisanelli 2009, Salaheddin 2010, Pisanelli 2012]
- L-sorbose + O2 -> 5-dehydro-D-fructose + H2O2 (109% relative activity to D-glucose); Phlebiopsis gigantea [Danneel 1993]
- L-sorbose + O2 -> 5-dehydro-D-fructose + H2O2 (122% activity compared to D-glucose); Irpex lacteus, Irpex lacteus dft-1 [Ai 2014]
- L-sorbose + O2 -> 5-dehydro-D-fructose + H2O2 (3.4% relative activity to D-glucose); Trametes versicolor [Machida 1984]
- L-sorbose + O2 -> 5-dehydro-D-fructose + H2O2 (52% relative activity to D-glucose); Phanerodontia chrysosporium [Volc 1988, Eriksson 1986]
- L-sorbose + O2 -> 5-dehydro-D-fructose + H2O2 (59% relative activity to D-glucose); Polyporus obtusus [Janssen 1968]
- L-sorbose + O2 -> 5-dehydro-D-fructose + H2O2 (68% relative activity to D-glucose); Phanerodontia chrysosporium [Artolozaga 1997]
- L-sorbose + O2 -> 5-dehydro-D-fructose + H2O2 (96.3% relative activity to D-glucose); Phlebiopsis gigantea [Schaefer 1996]
- L-sorbose + O2 -> 5-dehydro-D-fructose + H2O2 (99% relative activity to D-glucose); Trametes ochracea [Leitner 2001]
- L-sorbose + O2 -> 5-dehydro-D-fructose + H2O2 (activity about 10% that of D-glucose); Basidiomycota [Izumi 1990a]
- L-sorbose + O2 -> ?; Phlebiopsis gigantea, Peniophora sp. [Bastian 2005, Bannwarth 2006]
- L-sorbose + O2 -> ? (17.9% of the activity with D-glucose); Tricholoma matsutake [Takakura 2003]
- L-sorbose D-allose + O2 -> ?; Mucidula mucida [Giffhorn 2000]
- lactose + O2 -> 2-dehydrolactose + H2O2 (0.71% activity compared to D-glucose); Irpex lacteus [Ai 2014]
- maltose + O2 -> 2-dehydro-D-maltose + H2O2 (92.2% activity compared to D-glucose); Irpex lacteus [Ai 2014]
- maltose + O2 -> ? + H2O2 (26% relative activity to D-glucose); Phanerodontia chrysosporium [Artolozaga 1997]
- maltose + O2 -> ? + H2O2 (8.2% relative activity to D-glucose); Phlebiopsis gigantea [Danneel 1993]
- melibiose + O2 -> ?; Lyophyllum shimeji [Salaheddin 2010]
- methyl alpha-D-glucoside + O2 -> 2-dehydro-alpha-D-methylglucoside + H2O2 (1.9% relative activity to D-glucose); Phlebiopsis gigantea [Danneel 1993]
- methyl alpha-D-glucoside + O2 -> 2-dehydro-alpha-D-methylglucoside + H2O2 (3% relative activity to D-glucose); Phlebiopsis gigantea [Schaefer 1996]
- methyl beta-D-glucoside + O2 -> 2-dehydro-beta-D-methylglucoside + H2O2 (26.3% relative activity to D-glucose); Phlebiopsis gigantea [Schaefer 1996]
- methyl beta-D-glucoside + O2 -> 2-dehydro-beta-D-methylglucoside + H2O2 (9.6% relative activity to D-glucose); Phlebiopsis gigantea [Danneel 1993]
- methyl-beta-D-glucoside + O2 -> ?; Phlebiopsis gigantea [Bastian 2005]
- sucrose + O2 -> ? + H2O2 (82.8% activity compared to D-glucose); Irpex lacteus [Ai 2014]
- tetrafluoro-1,4-benzoquinone + O2 -> ? + H2O2; Trametes ochracea, Phanerodontia chrysosporium [Leitner 2001, Pisanelli 2009]
- trehalose + O2 -> ? (14.3% of the activity with D-glucose); Tricholoma matsutake [Takakura 2003]
- wheat flour + O2 -> ?; Trametes ochracea [Decamps 2014]

Cofactors:
- FAD; Trametes ochracea, Trametes versicolor, Coriolus sp., Pseudarthrobacter siccitolerans [Kujawa 2006, Prongjit 2009, Karmali 2010, Sucharitakul 2010, Odaci 2010, Spadiut 2010a, Spadiut 2010b, Pitsawong 2010, Tan 2010, Decamps 2012, Lugsanangarm 2015, Halada 2016, Brugger 2014, Mendesa 2016]
- FAD (3.12 mol FAD per mol of enzyme); Phlebiopsis gigantea [Schaefer 1996]
- FAD (3.6 molecules FAD per molecule enzyme); Phlebiopsis gigantea [Danneel 1993]
- FAD (covalently bound); Basidiomycota, Trametes versicolor, Trametes hirsuta, Lenzites styracinus, Gloeophyllum sepiarium, Phlebiopsis gigantea, Trametes ochracea [Izumi 1990a, Machida 1984, Danneel 1993, Schaefer 1996, Leitner 2001]
- FAD (dependent on); Lyophyllum shimeji, Trametes ochracea [Salaheddin 2010, Tan 2011]
- FAD (each subunit contains one FAD covalently linked at the C8 methyl group of FAD to Ne2 of residue His167); Trametes ochracea [Wongnate 2011]
- FAD (flavoenzyme); Trametes ochracea [Prongjit 2013]
- FAD (one FAD per subunit, Trp168 residue near the flavin isoalloxazine ring can potentially act as an electron donor to the excited flavin isoalloxazine ring, isoalloxazine is covalently linked to His167); Trametes ochracea [Taniguchi 2012]
- FAD (the FAD cofactor in P2O is covalently linked through a histidyl linkage at His167); Trametes ochracea [Wongnate 2013]
- FAD the type of aminoacyl flavin covalent link is 8alpha-(N3-histidyl)-FAD; Trametes ochracea [Halada 2003]
- flavin (flavoprotein); Aspergillus nidulans, Aspergillus oryzae [Pisanelli 2012]

Metals and ions:
- Ca2+ (slightly stimulates at 1 mM); Phlebiopsis gigantea [Danneel 1993]
- Co2+ (slightly stimulates at 1 mM); Phlebiopsis gigantea [Danneel 1993]
- Fe2+ (stimulation); Basidiomycota [Izumi 1990a]
- K+ (5 mM, 110% of initial activity); Trametes sp. [Li 2018]
- Mg2+ (5 mM, 113% of initial activity); Trametes sp. [Li 2018]
- Mg2+ (slightly stimulates at 1 mM); Phlebiopsis gigantea [Danneel 1993]
- Mn2+ (5 mM, 113% of initial activity); Trametes sp. [Li 2018]
- Na+ (5 mM, 109% of initial activity); Trametes sp. [Li 2018]
- Ni2+ (5 mM, 119% of initial activity); Trametes sp. [Li 2018]
- Zn2+ (slightly stimulates at 1 mM); Phlebiopsis gigantea [Danneel 1993]

Activators (+):
- an increase in the pressure with compressed air results in higher rates of bioconversion of D-glucose; Trametes versicolor [Karmali 2010]
- catalase (the presence of catalase increases the rate of reaction); Trametes versicolor [Karmali 2010]
- NaCl (up to 8%); Basidiomycota [Izumi 1990a]

Inhibitors (-):
- 1,10-phenanthroline; Basidiomycota [Machida 1984]
- 1,10-phenanthroline (13.3% inhibition); Trametes versicolor [Machida 1984]
- 1,10-phenanthroline (no significant effect); Phlebiopsis gigantea [Danneel 1993]
- 1,10-phenanthroline (weak inhibitor); Basidiomycota [Izumi 1990a]
- 2-keto-D-glucose (5% reduction at 100 mM, 10% reduction at 200 mM, no deactivating effect determined); Trametes ochracea [Sukyai 2008]
- 2-mercaptoethanol (10% inhibition at 1 mM, 95% inhibition at 10 mM); Phlebiopsis gigantea [Danneel 1993]
- 8-hydroxyquinoline; Basidiomycota [Machida 1984]
- 8-hydroxyquinoline (13.3% inhibition); Trametes versicolor [Machida 1984]
- 8-hydroxyquinoline (weak inhibitor); Basidiomycota [Izumi 1990a]
- acetate; Trametes ochracea [Hallberg 2004]
- acetate (competitive inhibitor); Trametes ochracea [Tan 2010]
- Ag+; Trametes versicolor, Basidiomycota [Volc 1988, Machida 1984]
- Ag+ (5 mM, 95% of initial activity); Trametes sp. [Li 2018]
- Ag+ (53.3% inhibition); Trametes versicolor [Machida 1984]
- Ag+ (at 1 mM); Phanerodontia chrysosporium [Volc 1988]
- Ag+ (completely inhibits at 1 mM); Phlebiopsis gigantea [Danneel 1993]
- Ag+ (completely inhibits at 10 mM); Phanerodontia chrysosporium [Artolozaga 1997]
- Ag+ (strong inhibitor); Basidiomycota [Izumi 1990a]
- alpha,alpha'-dipyridyl; Trametes versicolor [Volc 1988]
- alpha,alpha'-dipyridyl (6.1% inhibition); Trametes versicolor [Machida 1984]
- alpha,alpha'-dipyridyl (no significant effect); Phlebiopsis gigantea [Danneel 1993]
- alpha,alpha'-dipyridyl (slightly inhibitory at 1 mM, more than 85% activity remains); Phanerodontia chrysosporium [Volc 1988]
- ammonium sulfate (slightly inhibits); Phanerodontia chrysosporium [Artolozaga 1997]
- ascorbic acid (10% inhibition at 1 mM, 95% inhibition at 10 mM); Phlebiopsis gigantea [Danneel 1993]
- Co2+ (13.3% inhibition); Trametes versicolor [Machida 1984]
- Cu2+; Trametes versicolor, Basidiomycota [Volc 1988, Machida 1984]
- Cu2+ (35.7% inhibition); Trametes versicolor [Machida 1984]
- Cu2+ (50% inhibition at 10 mM); Phanerodontia chrysosporium [Artolozaga 1997]
- Cu2+ (slightly inhibits at 1 mM, more than 85% activity remains); Phanerodontia chrysosporium [Volc 1988]
- Cu2+ (weak inhibitor); Basidiomycota [Izumi 1990a]
- D-glucose (inhibits the oxidation of gluconolactone); Polyporus obtusus [Janssen 1968]
- D-xylose (inhibits the oxidation of gluconolactone); Polyporus obtusus [Janssen 1968]
- Dithionite (10% inhibition at 1 mM, 95% inhibition at 10 mM); Phlebiopsis gigantea [Danneel 1993]
- dithiothreitol (10% inhibition at 1 mM, 95% inhibition at 10 mM); Phlebiopsis gigantea [Danneel 1993]
- EDTA (5 mM, 85% of initial activity); Trametes sp. [Li 2018]
- ethanol; Coriolus sp. [Odaci 2010]
- ethanol (17% inhibition by 5% ethanol and 29% inhibition by 10% ethanol); Basidiomycota [Izumi 1990a]
- Fe2+ (5 mM, 11% of initial activity); Trametes sp. [Li 2018]
- Fe2+ (completely inhibits at 1 mM); Phlebiopsis gigantea [Danneel 1993]
- formate; Trametes ochracea [Hallberg 2004]
- glutathione; Coriolus sp. [Odaci 2010]
- H2O2; Trametes versicolor [Karmali 2010]
- H2O2 (20% inhibition); Trametes versicolor [Machida 1984]
- H2O2 (oxidation of Phe454, which is located at the flexible active-site loop of the enzyme, is the first and main step in the inactivation of the enzyme by hydrogen peroxide); Trametes ochracea [Halada 2016]
- H2O2 (slow inactivation at 20 mM); Trametes ochracea [Sukyai 2008]
- Hg2+ (at 1 mM); Phanerodontia chrysosporium [Volc 1988]
- Hg2+ (completely inhibits at 10 mM); Phanerodontia chrysosporium [Artolozaga 1997]
- Hg2+ (strong inhibitor); Basidiomycota [Izumi 1990a]
- hydrogen peroxide (inactivation determined); Trametes ochracea [Sukyai 2008]
- L-sorbose (inhibits the oxidation of gluconolactone); Polyporus obtusus [Janssen 1968]
- Lead acetate (50% inhibition at 10 mM); Phanerodontia chrysosporium [Artolozaga 1997]
- Mn2+ (50% inhibition at 10 mM); Phanerodontia chrysosporium [Artolozaga 1997]
- N-bromosuccinimide (completely inhibitory); Phlebiopsis gigantea [Danneel 1993]
- N-bromosuccinimide (completely inhibitory at 1 mM); Phlebiopsis gigantea [Schaefer 1996]
- NaCl (slightly inhibits at concentrations higher than 8%); Basidiomycota [Izumi 1990a]
- Ni2+ (28.6% inhibition); Trametes versicolor [Machida 1984]
- p-chloromercuribenzoate; Trametes versicolor [Volc 1988]
- p-chloromercuribenzoate (50% inhibition); Trametes versicolor [Machida 1984]
- p-chloromercuribenzoate (at 1 mM); Phanerodontia chrysosporium [Volc 1988]
- p-chloromercuribenzoate (completely inhibits at 1 mM); Phlebiopsis gigantea [Danneel 1993, Schaefer 1996]
- propionate; Trametes ochracea [Hallberg 2004]
- reduced glutathione (10% inhibition at 1 mM, 95% inhibition at 10 mM); Phlebiopsis gigantea [Danneel 1993]
- SDS (5 mM, complete loss of activity); Trametes sp. [Li 2018]
- Sodium azide (slightly inhibitory at 1 mM, more than 85% activity remains); Phanerodontia chrysosporium [Volc 1988]
- valerate; Trametes ochracea [Hallberg 2004]
- Zn2+ (13.3% inhibition); Trametes versicolor [Machida 1984]
- Zn2+ (completely inhibits at 10 mM); Phanerodontia chrysosporium [Artolozaga 1997]

References:
[Izumi 1990a] Izumi, Y.; Furuya, Y.; Yamada, H. Purification and properties of pyranose oxidase from Basidiomycetous fungus No. 52 (1990), Agric. Biol. Chem., 54, 1393-1399.
[Izumi 1990b] Izumi, Y.; Furuya, Y.; Yamada, H. Isolation of a new pyranose oxidase producing Basidiomycete (1990), Agric. Biol. Chem., 54, 799-801.
[Volc 1988] Volc, J.; Eriksson, K.E. Pyranose 2-oxidase from Phanerochaete chrysosporium (1988), Methods Enzymol., 161, 316-322.
[Eriksson 1986] Eriksson, K.E.; Pettersson, B.; Volc, J.; Musilik, V. Formation and partial characterization of glucose-2-oxidase, a H2O2 producing enzyme in Phanerochaete chrysosporium (1986), Appl. Microbiol. Biotechnol., 23, 257-262.
[Taguchi 1985] Taguchi, T.; Ohwaki, K.; Okuda, J. Glucose 2-oxidase (Coriolus versicolor) and its application to D-glucose colorimetry (1985), J. Appl. Biochem., 7, 289-295.
[Machida 1984] Machida, Y.; Nakanishi, T. Purification and properties of pyranose oxidase from Coriolus versicolor (1984), Agric. Biol. Chem., 48, 2463-2470.
[Janssen 1975] Janssen, F.W.; Ruelius, H.W. Pyranose oxidase from Polyporus obtusus (1975), Methods Enzymol., 41B, 170-173.
[Ruelius 1968] Ruelius, H.W.; Kerwin, R.M.; Janssen, F.W. Carbohydrate oxidase, a novel enzyme from Polyporus obtusus. I. Isolation and purification (1968), Biochim. Biophys. Acta, 167, 493-500.
[Janssen 1968] Janssen, F.W.; Ruelius, H.W. Carbohydrate oxidase, a novel enzyme from Polyporus obtusus. II. Specificity and characterization of reaction products (1968), Biochim. Biophys. Acta, 167, 501-510.
[Shaked Z.; Wolfe 1988] Shaked Z.; Wolfe, S. Stabilization of pyranose 2-oxidase and catalase by chemical modification (1988), Methods Enzymol., 137, 599-615.
[Danneel 1993] Danneel, H.J.; Rossner, E.; Zeeck, A.; Giffhorn, F. Purification and characterization of a pyranose oxidase from the basidiomycete Peniophora gigantea and chemical analyses of its reaction products (1993), Eur. J. Biochem., 214, 795-802.
[Artolozaga 1997] Artolozaga, M.J.; Kubatova, E.; Volc, J.; Kalisz, H.M. Pyranose 2-oxidase from Phanerochaete chrysosporium - further biochemical characterization (1997), Appl. Microbiol. Biotechnol., 47, 508-514.
[Giffhorn 2000] Giffhorn, F. Fungal pyranose oxidases: occurrence, properties and biotechnical applications in carbohydrate chemistry (2000), Appl. Microbiol. Biotechnol., 54, 727-740.
[Schaefer 1996] Schaefer, A.; Bieg, S.; Huwig, A.; Kohring, G.W.; Giffhorn, F. Purification by immunoaffinity chromatography, characterization, and structural analysis of a thermostable pyranose oxidase from the white rot fungus Phlebiopsis gigantea (1996), Appl. Environ. Microbiol., 62, 2586-2592.
[Leitner 2001] Leitner, C.; Volc, J.; Haltrich, D. Purification and characterization of pyranose oxidase from the white rot fungus Trametes multicolor (2001), Appl. Environ. Microbiol., 67, 3636-3644.
[Halada 2003] Halada, P.; Leitner, C.; Sedmera, P.; Haltrich, D.; Volc, J. Identification of the covalent flavin adenine dinucleotide-binding region in pyranose 2-oxidase from Trametes multicolor (2003), Anal. Biochem., 314, 235-242.
[de Koker 2004] de Koker, T.H.; Mozuch, M.D.; Cullen, D.; Gaskell, J.; Kersten, P.J. Isolation and purification of pyranose 2-oxidase from and characterization of gene structure and regulation (2004), Appl. Environ. Microbiol., 70, 5794-5800.
[Bastian 2005] Bastian, S.; Rekowski, M.J.; Witte, K.; Heckmann-Pohl, D.M.; Giffhorn, F. Engineering of pyranose 2-oxidase from Peniophora gigantea towards improved thermostability and catalytic efficiency (2005), Appl. Microbiol. Biotechnol., 67, 654-663.
[Takakura 2003] Takakura, Y.; Kuwata, S. Purification, characterization, and molecular cloning of a pyranose oxidase from the fruit body of the basidiomycete,Tricholoma matsutake (2003), Biosci. Biotechnol. Biochem., 67, 2598-2607.
[Hallberg 2004] Hallberg, B.M.; Leitner, C.; Haltrich, D.; Divne, C. Crystal structure of the 270 kDa homotetrameric lignin-degrading enzyme pyranose 2-oxidase (2004), J. Mol. Biol., 341, 781-796.
[Bannwarth 2006] Bannwarth, M.; Heckmann-Pohl, D.; Bastian, S.; Giffhorn, F.; Schulz, G.E. Reaction geometry and thermostable variant of pyranose 2-oxidase from the white-rot fungus Peniophora sp (2006), Biochemistry, 45, 6587-6595.
[Kujawa 2006] Kujawa, M.; Ebner, H.; Leitner, C.; Hallberg, B.M.; Prongjit, M.; Sucharitakul, J.; Ludwig, R.; Rudsander, U.; Peterbauer, C.; Chaiyen, P.; Haltrich, D.; Divne, C. Structural basis for substrate binding and regioselective oxidation of monosaccharides at C3 by pyranose 2-oxidase (2006), J. Biol. Chem., 281, 35104-35115.
[Tasca 2007] Tasca, F.; Timur, S.; Ludwig, R.; Haltrich, D.; Volc, J.; Antiochia, R.; Gorton, L. Amperometric biosensors for detection of sugars based on the electrical wiring of different pyranose oxidases and pyranose dehydrogenases with osmium redox polymer on graphite electrodes (2007), Electroanalysis, 19, 294-302.
[Maresova 2007] Maresova, H.; Palyzova, A.; Kyslik, P. The C-terminal region controls correct folding of genus Trametes pyranose 2-oxidases (2007), J. Biotechnol., 130, 229-235.
[Sukyai 2008] Sukyai, P.; Rezic, T.; Lorenz, C.; Mueangtoom, K.; Lorenz, W.; Haltrich, D.; Ludwig, R. Comparing soluble and co-immobilized catalysts for 2-ketoaldose production by pyranose 2-oxidase and auxiliary enzymes (2008), J. Biotechnol., 135, 281-290.
[Rungsrisuriyachai 2009] Rungsrisuriyachai, K.; Gadda, G. A pH switch affects the steady-state kinetic mechanism of pyranose 2-oxidase from Trametes ochracea (2009), Arch. Biochem. Biophys., 483, 10-15.
[Prongjit 2009] Prongjit, M.; Sucharitakul, J.; Wongnate, T.; Haltrich, D.; Chaiyen, P. Kinetic mechanism of pyranose 2-oxidase from trametes multicolor (2009), Biochemistry, 48, 4170-4180.
[Van Hecke 2009] Van Hecke, W.; Salaheddin, C.; Ludwig, R.; Dewulf, J.; Haltrich, D.; Van Langenhove, H. Biocatalytic cascade oxidation using laccase for pyranose 2-oxidase regeneration (2009), Biores. Technol., 100, 5566-5573.
[Spadiut 2009a] Spadiut, O.; Radakovits, K.; Pisanelli, I.; Salaheddin, C.; Yamabhai, M.; Tan, T.C.; Divne, C.; Haltrich, D. A thermostable triple mutant of pyranose 2-oxidase from Trametes multicolor with improved properties for biotechnological applications (2009), Biotechnol. J., 4, 525-534.
[Salaheddin 2009] Salaheddin, C.; Spadiut, O.; Ludwig, R.; Tan, T.C.; Divne, C.; Haltrich, D.; Peterbauer, C. Probing active-site residues of pyranose 2-oxidase from Trametes multicolor by semi-rational protein design (2009), Biotechnol. J., 4, 535-543.
[Dietrich 2009] Dietrich, D.; Crooks, C. Gene cloning and heterologous expression of pyranose 2-oxidase from the brown-rot fungus, Gloeophyllum trabeum (2009), Biotechnol. Lett., 31, 1223-1228.
[Spadiut 2009b] Spadiut, O.; Leitner, C.; Salaheddin, C.; Varga, B.; Vertessy, B.G.; Tan, T.C.; Divne, C.; Haltrich, D. Improving thermostability and catalytic activity of pyranose 2-oxidase from Trametes multicolor by rational and semi-rational design (2009), FEBS J., 276, 776-792.
[Spadiut 2009c] Spadiut, O.; Pisanelli, I.; Maischberger, T.; Peterbauer, C.; Gorton, L.; Chaiyen, P.; Haltrich, D. Engineering of pyranose 2-oxidase: improvement for biofuel cell and food applications through semi-rational protein design (2009), J. Biotechnol., 139, 250-257.
[Pisanelli 2009] Pisanelli, I.; Kujawa, M.; Spadiut, O.; Kittl, R.; Halada, P.; Volc, J.; Mozuch, M.D.; Kersten, P.; Haltrich, D.; Peterbauer, C. Pyranose 2-oxidase from Phanerochaete chrysosporium--expression in E. coli and biochemical characterization (2009), J. Biotechnol., 142, 97-106.
[Pazarlioglu 2009] Pazarlioglu, N.K.; Akkaya, A.; Tahsinsoy, D. Pyranose 2-oxidase (P2O): production from trametes versicolor in stirred tank reactor and its partial characterization (2009), Prep. Biochem. Biotechnol., 39, 32-45.
[Karmali 2010] Karmali, A.; Coelho, J. Bioconversion of D-glucose into D-glucosone by glucose 2-oxidase from Coriolus versicolor at moderate pressures (2010), Appl. Biochem. Biotechnol., 163, 906-917.
[Sucharitakul 2010] Sucharitakul, J.; Wongnate, T.; Chaiyen, P. Kinetic isotope effects on the noncovalent flavin mutant protein of pyranose 2-oxidase reveal insights into the flavin reduction mechanism (2010), Biochemistry, 49, 3753-3765.
[Odaci 2010] Odaci, D.; Telefoncu, A.; Timur, S. Maltose biosensing based on co-immobilization of alpha-glucosidase and pyranose oxidase (2010), Bioelectrochemistry, 79, 108-113.
[Spadiut 2010a] Spadiut, O.; Tan, T.C.; Pisanelli, I.; Haltrich, D.; Divne, C. Importance of the gating segment in the substrate-recognition loop of pyranose 2-oxidase (2010), FEBS J., 277, 2892-2909.
[Spadiut 2010b] Spadiut, O.; Nguyen, T.T.; Haltrich, D. Thermostable variants of pyranose 2-oxidase showing altered substrate selectivity for glucose and galactose (2010), J. Agric. Food Chem., 58, 3465-3471.
[Pitsawong 2010] Pitsawong, W.; Sucharitakul, J.; Prongjit, M.; Tan, T.C.; Spadiut, O.; Haltrich, D.; Divne, C.; Chaiyen, P. A conserved active-site threonine is important for both sugar and flavin oxidations of pyranose 2-oxidase (2010), J. Biol. Chem., 285, 9697-9705.
[Tan 2010] Tan, T.C.; Pitsawong, W.; Wongnate, T.; Spadiut, O.; Haltrich, D.; Chaiyen, P.; Divne, C. H-bonding and positive charge at the N5/O4 locus are critical for covalent flavin attachment in trametes pyranose 2-oxidase (2010), J. Mol. Biol., 402, 578-594.
[Salaheddin 2010] Salaheddin, C.; Takakura, Y.; Tsunashima, M.; Stranzinger, B.; Spadiut, O.; Yamabhai, M.; Peterbauer, C.K.; Haltrich, D. Characterisation of recombinant pyranose oxidase from the cultivated mycorrhizal basidiomycete Lyophyllum shimeji (hon-shimeji) (2010), Microb. Cell Fact., 9, 57.
[Koths 1992] Koths, K.; Halenbeck, R.; Moreland, M. Synthesis of the antibiotic cortalcerone from D-glucose using pyranose 2-oxidase and a novel fungal enzyme, aldos-2-ulose dehydratase (1992), Carbohydr. Res., 232, 59-75.
[Pisanelli 2012] Pisanelli, I.; Wuehrer, P.; Reyes-Dominguez, Y.; Spadiut, O.; Haltrich, D.; Peterbauer, C. Heterologous expression and biochemical characterization of novel pyranose 2-oxidases from the ascomycetes Aspergillus nidulans and Aspergillus oryzae (2012), Appl. Microbiol. Biotechnol., 93, 1157-1166.
[Prongjit 2013] Prongjit, M.; Sucharitakul, J.; Palfey, B.A.; Chaiyen, P. Oxidation mode of pyranose 2-oxidase is controlled by pH (2013), Biochemistry, 52, 1437-1445.
[Wongnate 2011] Wongnate, T.; Sucharitakul, J.; Chaiyen, P. Identification of a catalytic base for sugar oxidation in the pyranose 2-oxidase reaction (2011), ChemBioChem, 12, 2577-2586.
[Wongnate 2013] Wongnate, T.; Chaiyen, P. The substrate oxidation mechanism of pyranose 2-oxidase and other related enzymes in the glucose-methanol-choline superfamily (2013), FEBS J., 280, 3009-3027.
[Decamps 2012] Decamps, K.; Joye, I.; Haltrich, D.; Nicolas, J.; Courtin, C.; Delcour, J. Biochemical characteristics of Trametes multicolor pyranose oxidase and Aspergillus niger glucose oxidase and implications for their functionality in wheat flour dough (2012), Food Chem., 131, 1485-1492.
[Tan 2011] Tan, T.C.; Haltrich, D.; Divne, C. Regioselective control of beta-D-glucose oxidation by pyranose 2-oxidase is intimately coupled to conformational degeneracy (2011), J. Mol. Biol., 409, 588-600.
[Taniguchi 2012] Taniguchi, S.; Chosrowjan, H.; Wongnate, T.; Sucharitakul, J.; Chaiyen, P.; Tanaka, F. Ultrafast fluorescence dynamics of flavin adenine dinucleotide in pyranose 2-oxidases variants and their complexes with acetate: conformational heterogeneity with different dielectric constants (2012), J. Photochem. Photobiol. A, 245, 33-42.
[Decamps 2014] Decamps, K.; Gryp, G.; Joye, I.J.; Courtin, C.M.; Delcour, J.A. Impact of pyranose oxidase from Trametes multicolor, glucose oxidase from Aspergillus niger and hydrogen peroxide on protein agglomeration in wheat flour gluten-starch separation (2014), Food Chem., 148, 235-239.
[Lugsanangarm 2015] Lugsanangarm, K.; Nueangaudom, A.; Kokpol, S.; Pianwanit, S.; Nunthaboot, N.; Tanaka, F.; Taniguchi, S.; Chosrowjan, H. Heterogeneous subunit structures in the pyranose 2-oxidase homotetramer revealed by theoretical analysis of the rates of photoinduced electron transfer from a tryptophan to the excited flavin (2015), J. Photochem. Photobiol. A, 306, 469-476.
[Halada 2016] Halada, P.; Brugger, D.; Volc, J.; Peterbauer, C.K.; Leitner, C.; Haltrich, D. Oxidation of Phe454 in the gating segment inactivates Trametes multicolor pyranose oxidase during substrate turnover (2016), PLoS ONE, 11, e0148108.
[Brugger 2014] Brugger, D.; Krondorfer, I.; Shelswell, C.; Huber-Dittes, B.; Haltrich, D.; Peterbauer, C.K. Engineering pyranose 2-oxidase for modified oxygen reactivity (2014), PLoS ONE, 9, e109242.
[Ai 2014] Ai, M.; Wang, F.; Zhang, Y.; Huang, F. Purification of pyranose oxidase from the white rot fungus Irpex lacteus and its cooperation with laccase in lignin degradation (2014), Process Biochem., 49, 2191-2198.
[Mendesa 2016] Mendesa, S.; Banhaa, C.; Madeiraa, J.; Santosa, M.; Mirandaa, V.; Manzanerab, M.; Venturaa, M.R.; van Berkel,W.J.H.; Martinsa, L.O. Characterization of a bacterial pyranose 2-oxidase from Arthrobactersiccitolerans (2016), J. Mol. Catal. B, 133, s34-S43.
[Volc 1996] Volc, J.; Kubatova, E.; Daniel, G.; Prikrylova, V. Only C-2 specific glucose oxidase activity is expressed in ligninolytic cultures of the white rot fungus Phanerochaete chrysosporium (1996), Arch. Microbiol., 165, 421-424 .
[Olsson 1991] Olsson, L.; Mandenius, C.F.; Kubatova, E.; Volc, J. Immobilization of pyranose oxidase (Phanerochaete chrysosporium) characterization of the enzymic properties (1991), Enzyme Microb. Technol., 13, 755-759 .
[Li 2018] Li, M.; Deng, H.; Ma, R.; Luo, H.; Yao, B.; Su, X. Biochemical and mutational analyses of a Trametes pyranose oxidase and comparison of its mutants in breadmaking (2018), AMB Express, 8, 38 .
[Abrera 2020] Abrera, A.; Chang, H.; Kracher, D.; Ludwig, R.; Haltrich, D. Characterization of pyranose oxidase variants for bioelectrocatalytic applications (2020), Biochim. Biophys. Acta, 1868, 140335 .